Organism: Homo sapiens
Source: CORUM
Cell line: HEK293 cells
Purification: coimmunoprecipitation
Reference: PMID 35551911

Subunits (2):
- ADRA2A (adrenoceptor alpha 2A): Alpha-2A adrenergic receptor
- ODR4 (odr-4 GPCR localization factor homolog): Protein odr-4 homolog

Complex: ADRA2A-ODR4 complex
C1orf27 (ODR4) controls the alpha-2A-adrenergic receptor transport from the ER to the Golgi apparatus (PMID: 35551911).
Functions: intracellular protein transport; G protein-coupled receptor signaling pathway; adrenergic receptor signaling pathway
